T3SS secreted effector EspT
KEGG ortholog K23651
Symbol: espT

Pathways
  Pathogenic Escherichia coli infection (map05130)

Networks
  Pathogenic Escherichia coli (nt06180)
  Escherichia EspT to RAC signaling pathway (N01086)

References
  Bulgin RR et al. EspT triggers formation of lamellipodia and membrane ruffles through activation of Rac-1 and Cdc42. Cell Microbiol 11:217-29 (2009) doi:10.1111/j.1462-5822.2008.01248.x
